nitroglycerin + NADH = 1,3-dinitroglycerol + nitrite + NAD(+)
Rhea reaction RHEA:80155

Participants:
- nitroglycerin: CHEBI:28787; formula C3H5N3O9, charge 0; SMILES O=[N+]([O-])OCC(CO[N+](=O)[O-])O[N+](=O)[O-]
- NADH [NADH(2−)]: CHEBI:57945; formula C21H27N7O14P2, charge -2; SMILES NC(=O)C1=CN([C@@H]2O[C@H](COP(=O)([O-])OP(=O)([O-])OC[C@H]3O[C@@H](n4cnc5c(N)ncnc54)[C@H](O)[C@@H]3O)[C@@H](O)[C@H]2O)C=CC1
- 1,3-dinitroglycerol: CHEBI:18921; formula C3H6N2O7, charge 0; SMILES O=[N+]([O-])OCC(O)CO[N+](=O)[O-]
- nitrite: CHEBI:16301; formula NO2, charge -1; SMILES O=N[O-]
- NAD(+) [NAD(1−)]: CHEBI:57540; formula C21H26N7O14P2, charge -1; SMILES NC(=O)c1ccc[n+]([C@@H]2O[C@H](COP(=O)([O-])OP(=O)([O-])OC[C@H]3O[C@@H](n4cnc5c(N)ncnc54)[C@H](O)[C@@H]3O)[C@@H](O)[C@H]2O)c1
Reaction SMILES (left to right): O=[N+]([O-])OCC(CO[N+](=O)[O-])O[N+](=O)[O-].NC(=O)C1=CN([C@@H]2O[C@H](COP(=O)([O-])OP(=O)([O-])OC[C@H]3O[C@@H](N4C=NC5=C4N=CN=C5N)[C@H](O)[C@@H]3O)[C@@H](O)[C@H]2O)C=CC1>>O=[N+]([O-])OCC(O)CO[N+](=O)[O-].O=N[O-].NC(=O)C1=CC=C[N+]([C@@H]2O[C@H](COP(=O)([O-])OP(=O)([O-])OC[C@H]3O[C@@H](N4C=NC5=C4N=CN=C5N)[C@H](O)[C@@H]3O)[C@@H](O)[C@H]2O)=C1
Status: approved, chemically balanced.
Cross-references: MetaCyc R201-RXN

Enzymes curated in Swiss-Prot (14 proteins, 9 organisms):
- Agrobacterium radiobacter: nerA, Nitroglycerin reductase (O31246; physiological direction left-to-right; experimental; PMID:9401040)
- Homo sapiens (Human): ALDH2, Aldehyde dehydrogenase, mitochondrial (P05091; physiological direction left-to-right; experimental; PMID:16440063, PMID:25413692); ALDH1B1, Aldehyde dehydrogenase family 1 member B1, mitochondrial (P30837; physiological direction left-to-right; experimental; PMID:25413692)
- Bos taurus (Bovine): ALDH2, Aldehyde dehydrogenase, mitochondrial (P20000; physiological direction left-to-right; by similarity); ALDH1B1, Aldehyde dehydrogenase family 1 member B1, mitochondrial (P52476; physiological direction left-to-right; by similarity)
- Equus caballus (Horse): ALDH2, Aldehyde dehydrogenase, mitochondrial (P12762; physiological direction left-to-right; by similarity)
- Mesocricetus auratus (Golden hamster): ALDH2, Aldehyde dehydrogenase, mitochondrial (P81178; physiological direction left-to-right; by similarity)
- Mus musculus (Mouse): Aldh2, Aldehyde dehydrogenase, mitochondrial (P47738; physiological direction left-to-right; by similarity); Aldh1b1, Aldehyde dehydrogenase family 1 member B1, mitochondrial (Q9CZS1; physiological direction left-to-right; by similarity)
- Pongo abelii (Sumatran orangutan) (Pongo pygmaeus abelii): ALDH1B1, Aldehyde dehydrogenase family 1 member B1, mitochondrial (Q5R6B5; physiological direction left-to-right; by similarity); ALDH2, Aldehyde dehydrogenase, mitochondrial (Q5RF00; physiological direction left-to-right; by similarity)
- Rattus norvegicus (Rat): Aldh2, Aldehyde dehydrogenase, mitochondrial (P11884; physiological direction left-to-right; by similarity); Aldh1b1, Aldehyde dehydrogenase family 1 member B1, mitochondrial (Q66HF8; physiological direction left-to-right; by similarity)
- Sus scrofa (Pig): ALDH2, Aldehyde dehydrogenase, mitochondrial (Q2XQV4; physiological direction left-to-right; by similarity)

Literature: PMID:9401040
